MNXR189319: Acetyl Coenzyme A C-Acyltransferase

Reaction: 3-oxo-(11Z)-octadecenoyl-CoA (MNXM1103981) + CoA (MNXM727276) = acetyl-CoA (MNXM1104266) + (9Z)-hexadecenoyl-CoA (MNXM1364251)
Mass and charge balanced.
Compounds:
- 3-oxo-(11Z)-octadecenoyl-CoA (MNXM1103981; chebi:76555), C39H62N7O18P3S, charge -4, SMILES CCCCCC/C=C\CCCCCCCC(=O)CC(=O)SCCNC(=O)CCNC(=O)[C@H](O)C(C)(C)COP(=O)([O-])OP(=O)([O-])OC[C@H]1O[C@@H](N2C=NC3=C2N=CN=C3N)[C@H](O)[C@@H]1OP(=O)([O-])[O-]
- CoA (MNXM727276; chebi:57287), C21H32N7O16P3S, charge -4, SMILES CC(C)(COP(=O)([O-])OP(=O)([O-])OC[C@H]1O[C@@H](N2C=NC3=C2N=CN=C3N)[C@H](O)[C@@H]1OP(=O)([O-])[O-])[C@@H](O)C(=O)NCCC(=O)NCCS
- acetyl-CoA (MNXM1104266; chebi:57288), C23H34N7O17P3S, charge -4, SMILES CC(=O)SCCNC(=O)CCNC(=O)[C@H](O)C(C)(C)COP(=O)([O-])OP(=O)([O-])OC[C@H]1O[C@@H](N2C=NC3=C2N=CN=C3N)[C@H](O)[C@@H]1OP(=O)([O-])[O-]
- (9Z)-hexadecenoyl-CoA (MNXM1364251; chebi:61540), C37H60N7O17P3S, charge -4, SMILES CCCCCC/C=C\CCCCCCCC(=O)SCCNC(=O)CCNC(=O)[C@H](O)C(C)(C)COP(=O)([O-])OP(=O)([O-])OC[C@H]1O[C@@H](N2C=NC3=C2N=CN=C3N)[C@H](O)[C@@H]1OP(=O)([O-])[O-]
EC numbers: 2.3.1.16 (acetyl-CoA C-acyltransferase)

The same reaction in each source database:
- BiGG HMR_3247 (Acetyl Coenzyme A C-Acyltransferase): Acetyl-CoA + Hexadecenoyl-CoA (n-C16:1CoA) = Coenzyme A + 3-Oxo-11-Cis-Octadecenoyl Coenzyme A
- MetaCyc RXN-17787: palmitoleoyl-CoA + acetyl-CoA <=> 3-oxo-(11Z)-octadecenoyl-CoA + coenzyme A
- ModelSEED rxn41078: Acetyl-CoA + 16:1-delta9-CoA = CoA + 3-oxo-(11Z)-octadecenoyl-CoA
- VMH HMR_3247: Coenzyme A + 3-oxo-11-cis-octadecenoyl-CoA => Acetyl-CoA + Hexadecenoyl-CoA (n-C16:1CoA)
- VMH HMR_3363: Coenzyme A + 3-oxo-11-cis-octadecenoyl-CoA => Acetyl-CoA + Hexadecenoyl-CoA (n-C16:1CoA)
